hmr-1
Organism: Caenorhabditis elegans
Protein name: Cadherin-related hmr-1

Receptors in cell-cell communication lists:
- hmr-1 (Cadherin-related hmr-1): listed by Armingol 2022; Cell adhesion; membrane-bound; E-cadherin to E-cadherin; literature supported